Compound: UDP-N-acetyl-alpha-D-glucosamine
KEGG compound C00043
Also called: UDP-N-acetyl-D-glucosamine; UDP-N-acetylglucosamine

## Properties
  Formula: C17H27N3O17P2
  Exact mass: 607.0816
  Mol weight: 607.35

## Reactions
  UDP-N-acetyl-alpha-D-glucosamine + H2O <=> N-Acetyl-D-mannosamine + UDP (R00414, EC 3.2.1.183, 5.1.3.14)
  UTP + N-Acetyl-alpha-D-glucosamine 1-phosphate <=> Diphosphate + UDP-N-acetyl-alpha-D-glucosamine (R00416, EC 2.7.7.23)
  UDP-N-acetyl-alpha-D-glucosamine + Protein asparagine <=> UDP + 4-N-(N-Acetyl-D-glucosaminyl)-protein (R00417, EC 2.4.1.94)
  UDP-N-acetyl-alpha-D-glucosamine <=> UDP-N-acetyl-D-galactosamine (R00418, EC 5.1.3.2, 5.1.3.7)
  UDP-N-acetyl-alpha-D-glucosamine <=> UDP-N-acetyl-D-mannosamine (R00420, EC 5.1.3.14)
  UDP-N-acetyl-alpha-D-glucosamine + 2 NAD+ + H2O <=> UDP-N-acetyl-2-amino-2-deoxy-D-glucuronate + 2 NADH + 2 H+ (R00421, EC 1.1.1.136)
  UDP-N-acetyl-alpha-D-glucosamine <=> Glycolipid (R00422)
  UDP-N-acetyl-alpha-D-glucosamine <=> Mucopolysaccharide (R00423)
  UDP-alpha-D-galactose + UDP-N-acetyl-alpha-D-glucosamine <=> UMP + UDP-N-acetyl-6-(alpha-D-galactose-1-phospho)-alpha-D-glucosamine (R00504, EC 2.7.8.18)
  Phosphoenolpyruvate + UDP-N-acetyl-alpha-D-glucosamine <=> UDP-N-acetyl-3-(1-carboxyvinyl)-D-glucosamine + Orthophosphate (R00660, EC 2.5.1.7)
  UDP-N-acetyl-alpha-D-glucosamine + Dolichyl phosphate <=> UMP + N-Acetyl-D-glucosaminyldiphosphodolichol (R01007, EC 2.7.8.15)
  UDP-N-acetyl-alpha-D-glucosamine + Archaeal dolichyl phosphate <=> UDP + Archaeal dolichyl N-acetyl-alpha-D-glucosaminyl phosphate (R01008, EC 2.4.1.153)
  UDP-N-acetyl-alpha-D-glucosamine + Lipopolysaccharide <=> UDP + N-Acetyl-D-glucosaminyllipopolysaccharide (R01996, EC 2.4.1.56)
  UDP-N-acetyl-alpha-D-glucosamine + Chitin <=> UDP + Chitin (R02335, EC 2.4.1.16)
  UDP-N-acetyl-alpha-D-glucosamine + 1-Phosphatidyl-D-myo-inositol <=> UDP + N-Acetyl-D-glucosaminylphosphatidylinositol (R02654, EC 2.4.1.198)
  UDP-N-acetyl-alpha-D-glucosamine + Poly(ribitol phosphate) <=> UDP + N-Acetyl-D-glucosaminyl-poly(ribitol phosphate) (R02717, EC 2.4.1.70)
  UDP-N-acetyl-alpha-D-glucosamine + beta-D-Galactosyl-(1->4)-N-acetyl-beta-D-glucosaminyl-R <=> UDP + N-Acetyl-beta-D-glucosaminyl-1,3-beta-D-galactosyl-1,4-N-acetyl-D-glucosaminyl-R (R02789, EC 2.4.1.149)
  UDP-N-acetyl-alpha-D-glucosamine + beta-D-Galactosyl-(1->4)-N-acetyl-beta-D-glucosaminyl-R <=> UDP + N-Acetyl-beta-D-glucosaminyl-1,6-beta-D-galactosyl-1,4-N-acetyl-D-glucosaminyl-R (R02790, EC 2.4.1.150)
  UDP-N-acetyl-alpha-D-glucosamine + N-Acetyl-alpha-D-galactosaminyl-polypeptide <=> UDP + N-Acetyl-beta-D-glucosaminyl-(1->3)-N-acetyl-D-galactosaminyl-R (R03513, EC 2.4.1.147)
  UDP-N-acetyl-alpha-D-glucosamine + N-Acetyl-beta-D-glucosaminyl-(1->3)-N-acetyl-D-galactosaminyl-R <=> UDP + N-Acetyl-beta-D-glucosaminyl-(1->6)-[N-acetyl-beta-D-glucosaminyl-(1->3)]-N-acetyl-alpha-D-galactosaminyl-R (R03514, EC 2.4.1.148)
  UDP-N-acetyl-alpha-D-glucosamine + Lysosomal-enzyme D-mannose <=> UMP + Lysosomal-enzyme N-acetyl-D-glucosaminyl-phospho-D-mannose (R04291, EC 2.7.8.17)
  UDP-N-acetyl-alpha-D-glucosamine + Estradiol-17alpha 3-D-glucuronoside <=> UDP + 17alpha-(N-Acetyl-D-glucosaminyl)-estradiol 3-D-glucuronoside (R04451, EC 2.4.1.39)
  UDP-N-acetyl-alpha-D-glucosamine + Lactosylceramide <=> UDP + N-Acetyl-beta-D-glucosaminyl-(1->3)-beta-D-galactosyl-(1->4)-beta-D-glucosyl-(1<->1)-ceramide (R04493, EC 2.4.1.206)
  UDP-N-acetyl-alpha-D-glucosamine + N-Acetyl-D-glucosaminyldiphosphodolichol <=> UDP + N,N'-Diacetylchitobiosyldiphosphodolichol (R04494, EC 2.4.1.141)
  (3R)-3-Hydroxytetradecanoyl-[acyl-carrier protein] + UDP-N-acetyl-alpha-D-glucosamine <=> Acyl-carrier protein + UDP-3-O-(3-hydroxytetradecanoyl)-N-acetylglucosamine (R04567, EC 2.3.1.129)
  UDP-N-acetyl-alpha-D-glucosamine + beta-D-Galactosyl-1,3-N-acetyl-alpha-D-galactosaminyl-R <=> UDP + beta-D-Galactosyl-1,3-(N-acetyl-beta-D-glucosaminyl-1,6)-N-acetyl-D-galactosaminyl-R (R04575, EC 2.4.1.102)
  UDP-N-acetyl-alpha-D-glucosamine + 1,3-alpha-D-Mannosyl-1,2-alpha-D-mannosyl-1,2-alpha-D-mannosyl-D-mannose <=> UDP + 1,3-alpha-D-Mannosyl-(1,2-N-acetyl-alpha-D-glucosaminyl)-1,2-alpha-D-mannosyl-1,2-alpha-D-mannosyl-D-mannose (R04619, EC 2.4.1.138)
  UDP-N-acetyl-alpha-D-glucosamine + beta-D-Galactosyl-1,3-(N-acetyl-beta-D-glucosaminyl-1,6)-N-acetyl-D-galactosaminyl-R <=> UDP + N-Acetyl-beta-D-glucosaminyl-1,3-beta-D-galactosyl-1,3-(N-acetyl-beta-D-glucosaminyl-1,6)-N-acetyl-D-galactosaminyl-R (R04636, EC 2.4.1.146)
  UDP-N-acetyl-alpha-D-glucosamine + N-Acetyl-beta-D-glucosaminyl-1,6-(N-acetyl-beta-D-glucosaminyl-1,2)-alpha-D-mannosyl-R <=> UDP + N-Acetyl-beta-D-glucosaminyl-1,6-(N-acetyl-beta-D-glucosaminyl-1,2)-(N-acetyl-beta-D-glucosaminyl-1,4)-alpha-D-mannosyl-R (R04642, EC 2.4.1.201)
  UDP-N-acetyl-alpha-D-glucosamine + alpha-D-Mannosyl-1,6-(N-acetyl-beta-D-glucosaminyl-1,2-alpha-D-mannosyl-1,3)-beta-D-mannosyl-R <=> UDP + N-Acetyl-beta-D-glucosaminyl-1,2-alpha-D-mannosyl-1,6-(N-acetyl-beta-D-glucosaminyl-1,2-alpha-D-mannosyl-1,3)-beta-D-mannosyl-R (R04653, EC 2.4.1.143)
  UDP-N-acetyl-alpha-D-glucosamine + beta-D-Galactosyl-(1->4)-N-acetyl-beta-D-glucosaminyl-(1->3)-beta-D-galactosyl-(1->4)-beta-D-glucosyl-(1<->1)-ceramide <=> UDP + N-Acetyl-D-glucosaminyl-1,6-beta-D-galactosyl-1,4-N-acetyl-beta-D-glucosaminyl-1,3-beta-D-galactosyl-1,4-beta-D-glucosylceramide (R04654, EC 2.4.1.150)
  UDP-N-acetyl-alpha-D-glucosamine + beta-D-Galactosyl-(1->4)-N-acetyl-beta-D-glucosaminyl-(1->3)-beta-D-galactosyl-(1->4)-beta-D-glucosyl-(1<->1)-ceramide <=> UDP + N-Acetyl-D-glucosaminyl-1,3-beta-D-galactosyl-1,4-N-acetyl-beta-D-glucosaminyl-1,3-beta-D-galactosyl-1,4-beta-D-glucosylceramide (R04659, EC 2.4.1.149)
  UDP-N-acetyl-alpha-D-glucosamine + N-Acetyl-beta-D-glucosaminyl-1,2-alpha-D-mannosyl-1,3-(R1)-beta-D-mannosyl-R2 <=> UDP + N-Acetyl-beta-D-glucosaminyl-1,4-(N-acetyl-beta-D-glucosaminyl-1,2)-alpha-D-mannosyl-1,3-beta-D-mannosyl-R (R04662, EC 2.4.1.145)
  UDP-N-acetyl-alpha-D-glucosamine + 6-(2-[N-Acetyl-beta-D-glucosaminyl]-alpha-D-mannosyl)-beta-D-mannosyl-R <=> UDP + 6-(2,6-Bis[N-acetyl-beta-D-glucosaminyl]-alpha-D-mannosyl)-beta-D-mannosyl-R (R04665, EC 2.4.1.155)
  Undecaprenyl-diphospho-N-acetylmuramoyl-L-alanyl-D-glutamyl-meso-2,6-diaminopimeloyl-D-alanyl-D-alanine + UDP-N-acetyl-alpha-D-glucosamine <=> Undecaprenyl-diphospho-N-acetylmuramoyl-(N-acetylglucosamine)-L-alanyl-D-glutamyl-meso-2,6-diaminopimeloyl-D-alanyl-D-alanine + UDP (R05032, EC 2.4.1.227)
  n UDP-N-acetyl-alpha-D-glucosamine + n UDP-glucuronate <=> Hyaluronate + 2n UDP (R05327, EC 2.4.1.212)
  MurAc(oyl-L-Ala-D-gamma-Glu-L-Lys-D-Ala-D-Ala)-diphospho-undecaprenol + UDP-N-acetyl-alpha-D-glucosamine <=> Undecaprenyl-diphospho-N-acetylmuramoyl-(N-acetylglucosamine)-L-alanyl-gamma-D-glutamyl-L-lysyl-D-alanyl-D-alanine + UDP (R05662, EC 2.4.1.227)
  UDP-N-acetyl-alpha-D-glucosamine + Dolichyl phosphate <=> UMP + N-Acetyl-D-glucosaminyldiphosphodolichol (R05969, EC 2.7.8.15)
  UDP-N-acetyl-alpha-D-glucosamine + 6-(alpha-D-Mannosyl)-beta-D-mannosyl-R <=> UDP + 6-(2-[N-Acetyl-beta-D-glucosaminyl]-alpha-D-mannosyl)-beta-D-mannosyl-R (R07258, EC 2.4.1.143)
  UDP-N-acetyl-alpha-D-glucosamine + beta-D-Mannosyl-R <=> UDP + 4-(N-Acetyl-beta-D-glucosaminyl)-beta-D-mannosyl-R (R07259, EC 2.4.1.144)
  beta-D-Glucuronosyl-(1->4)-N-acetyl-alpha-D-glucosaminylproteoglycan + UDP-N-acetyl-alpha-D-glucosamine <=> UDP + N-Acetyl-alpha-D-glucosaminyl-(1->4)-beta-D-glucuronosyl-(1->4)-N-acetyl-alpha-D-glucosaminylproteoglycan (R07334, EC 2.4.1.224)
  UDP-N-acetyl-alpha-D-glucosamine + 3-beta-D-Glucuronosyl-3-beta-D-galactosyl-4-beta-D-galactosyl-O-beta-D-xylosylprotein <=> UDP + alpha-N-Acetyl-D-glucosaminyl-(1->4)-beta-D-glucuronosyl-(1->3)-beta-D-galactosyl-(1->3)-beta-D-galactosyl-(1->4)-beta-D-xylosylproteoglycan (R07397, EC 2.4.1.223)
  UDP-N-acetyl-alpha-D-glucosamine + di-trans,poly-cis-Undecaprenyl phosphate <=> N-Acetyl-D-glucosaminyldiphosphoundecaprenol + UMP (R08856, EC 2.7.8.33)
  UDP-N-acetyl-alpha-D-glucosamine + 2-Deoxystreptamine <=> UDP + 2'-N-Acetylparomamine (R08894, EC 2.4.1.283)
  UDP-N-acetyl-alpha-D-glucosamine + Ribostamycin <=> UDP + 2'''-N-Acetyl-6'''-deamino-6'''-hydroxyneomycin C (R08900, EC 2.4.1.285)
  UDP-N-acetyl-alpha-D-glucosamine + 1D-myo-Inositol 3-phosphate <=> 1-O-(2-Acetamido-2-deoxy-alpha-D-glucopyranosyl)-1D-myo-inositol 3-phosphate + UDP (R09634, EC 2.4.1.250)
  UDP-N-acetyl-alpha-D-glucosamine + [Protein]-L-serine <=> UDP + [Protein]-3-O-(N-acetyl-D-glucosaminyl)-L-serine (R09676, EC 2.4.1.255)
  UDP-N-acetyl-alpha-D-glucosamine + [Protein]-L-threonine <=> UDP + [Protein]-3-O-(N-acetyl-D-glucosaminyl)-L-threonine (R09677, EC 2.4.1.255)
  UDP-N-acetyl-alpha-D-glucosamine <=> UDP-2-acetamido-2,6-dideoxy-beta-L-arabino-hexos-4-ulose + H2O (R09697, EC 4.2.1.115)
  ATP + UDP-N-acetyl-alpha-D-glucosamine <=> ADP + UDP-N-acetyl-alpha-D-glucosamine 3'-phosphate (R09946, EC 2.7.1.176)
  UDP-N-acetyl-alpha-D-glucosamine + Decaprenol phosphate <=> UMP + N-Acetyl-alpha-D-glucosaminyl-diphospho-trans,octacis-decaprenol (R10137, EC 2.7.8.35)
  UDP-N-acetyl-alpha-D-glucosamine <=> UDP-2-acetamido-4-dehydro-2,6-dideoxyglucose + H2O (R10266, EC 4.2.1.135)
  UDP-N-acetyl-alpha-D-glucosamine + 3-O-(alpha-D-Mannosyl)-L-threonyl-[protein] <=> UDP + 3-O-[N-Acetyl-beta-D-glucosaminyl-(1->4)-alpha-D-mannosyl]-L-threonyl-[protein] (R10596, EC 2.4.1.312)
  UDP-N-acetyl-alpha-D-glucosamine + NAD+ <=> UDP-2-acetamido-3-dehydro-2-deoxy-alpha-D-glucopyranose + NADH + H+ (R10785, EC 1.1.1.374)
  Bacteriohopanetetrol + UDP-N-acetyl-alpha-D-glucosamine <=> Bacteriohopanetetrol-acetylglucosamine + UDP (R11115)
  UDP-N-acetyl-alpha-D-glucosamine + 5-Ribosylparomamine <=> UDP + 2'''-N-Acetyl-6'''-deamino-6'''-hydroxyparomomycin II (R11282, EC 2.4.1.-)
  UDP-N-acetyl-alpha-D-glucosamine + beta-D-Gal-(1->4)-beta-D-GlcNAc-(1->3)-beta-D-Gal-(1->4)-beta-D-GlcNAc-R <=> UDP + beta-D-Gal-(1->4)-beta-D-GlcNAc-(1->3)-[beta-D-GlcNAc-(1->6)]-beta-D-Gal-(1->4)-beta-D-GlcNAc-R (R11879, EC 2.4.1.150)
  n UDP-N-acetyl-alpha-D-glucosamine + 4-O-(D-Ribitylphospho)n-di[(2R)-1-glycerophospho]-N-acetyl-beta-D-mannosaminyl-(1->4)-N-acetyl-alpha-D-glucosaminyl-diphospho-ditrans,octacis-undecaprenol <=> n UDP + 4-O-(2-N-Acetyl-beta-D-glucosaminyl-D-ribitylphospho)n-di[(2R)-1-glycerophospho]-N-acetyl-beta-D-mannosaminyl-(1->4)-N-acetyl-alpha-D-glucosaminyl-diphospho-ditrans,octacis-undecaprenol (R12014, EC 2.4.1.355)
  n UDP-N-acetyl-alpha-D-glucosamine + 4-O-(D-Ribitylphospho)n-di[(2R)-1-glycerophospho]-N-acetyl-beta-D-mannosaminyl-(1->4)-N-acetyl-alpha-D-glucosaminyl-diphospho-ditrans,octacis-undecaprenol <=> n UDP + 4-O-(2-N-Acetyl-alpha-D-glucosaminyl-D-ribitylphospho)n-di[(2R)-1-glycerophospho]-N-acetyl-beta-D-mannosaminyl-(1->4)-N-acetyl-alpha-D-glucosaminyl-diphospho-ditrans,octacis-undecaprenol (R12037, EC 2.4.1.70)
  (3R)-3-Hydroxyacyl-[acyl-carrier protein] + UDP-N-acetyl-alpha-D-glucosamine <=> Acyl-carrier protein + UDP-3-O-[(3R)-3-hydroxyacyl]-N-acetyl-alpha-D-glucosamine (R12920, EC 2.3.1.129)
  UDP-N-acetyl-alpha-D-glucosamine + G00399 <=> UDP + G00628 (R12944, EC 2.4.1.386)

## Pathways
  Amino sugar and nucleotide sugar metabolism (map00520)
  Neomycin, kanamycin and gentamicin biosynthesis (map00524)
  Lipopolysaccharide biosynthesis (map00540)
  O-Antigen nucleotide sugar biosynthesis (map00541)
  Peptidoglycan biosynthesis (map00550)
  Teichoic acid biosynthesis (map00552)
  Metabolic pathways (map01100)
  Biosynthesis of nucleotide sugars (map01250)
  Vancomycin resistance (map01502)
  Insulin resistance (map04931)
  Diabetic cardiomyopathy (map05415)

## Modules
  KDO2-lipid A biosynthesis, Raetz pathway, LpxL-LpxM type (M00060)
  UDP-GlcNAc biosynthesis, eukaryotes, Fru-6P => UDP-GlcNAc (M00892)
  UDP-GlcNAc biosynthesis, prokaryotes, Fru-6P => UDP-GlcNAc (M00909)
  CMP-Neu5Ac biosynthesis, bacteria, UDP-GlcNAc => CMP-Neu5Ac (M00922)
  UDP-L-FucNAc biosynthesis, UDP-GlcNAc => UDP-L-FucNAc (M00923)
  CMP-Neu5Ac/Neu5Gc biosynthesis, animals, UDP-GlcNAc => CMP-Neu5Ac => CMP-Neu5Gc (M00955)
  UDP-MurNAc biosynthesis, Fru-6P => UDP-MurNAc (M00995)
  UDP-GlcNAc biosynthesis, GlcNAc => UDP-GlcNAc (M01003)
  UDP-XylNAc biosynthesis, UDP-GlcNAc => UDP-XylNAc (M01005)
  CMP-Pse5Ac7Ac biosynthesis, UDP-GlcNAc => CMP-Pse5Ac7Ac (M01007)
  CMP-8eLeg5Ac7Ac biosynthesis, UDP-GlcNAc => CMP-8eLeg5Ac7Ac (M01008)
  UDP-QuiNAc biosynthesis, UDP-GlcNAc => UDP-QuiNAc (M01009)
  UDP-BacNAc4NAc biosynthesis, UDP-GlcNAc => UDP-BacNAc4NAc (M01010)
  CMP-Leg5Ac7Ala biosynthesis, UDP-GlcNAc => CMP-Leg5Ac7Ala (M01012)
  UDP-ManNAcA biosynthesis, UDP-GlcNAc => UDP-ManNAcA (M01014)
  UDP-D-FucNAc biosynthesis, UDP-GlcNAc => UDP-D-FucNAc (M01032)
  UDP-yelosamine biosynthesis, UDP-GlcNAc => UDP-yelosamine (M01033)
  UDP-ManNAc3NAcA biosynthesis, UDP-GlcNAc => UDP-ManNAc3NAcA (M01035)
  UDP-GalNAcA biosynthesis, UDP-GlcNAc => UDP-GalNAcA (M01036)
  UDP-D-FucNAc4N biosynthesis, UDP-GlcNAc => UDP-D-FucNAc4N (M01037)

## Networks
  GPI-anchor biosynthesis (nt06018)

## Classification
  Lipids > SL  Saccharolipids > SL01 Acylaminosugars > SL0101 Monoacylaminosugars
  Nucleotide sugars [br08020.html] > Monosaccharides vs nucleotides

## Comment
  Same as: G10610

## Cross-references
  CAS: 528-04-1
  PubChem: 3345
  ChEBI: 16264
  LIPIDMAPS: LMSL01010002
  KNApSAcK: C00019358
  PDB-CCD: UD1[PDBj]
  J-GLOBAL: J506.541K
